periplasmic disulfide isomerase/thiol-disulphide oxidase (reduced) (cpd15453) in ModelSEED biochemistry

formula X, charge 0, mass 1.0

Synonyms: disulfide isomerase/thiol-disulphide oxidase (reduced)

BiGG dsbgrd

Formed in:
- 2 GSH + periplasmic disulfide isomerase/thiol-disulphide oxidase (oxidized) <=> 2 H+ + Oxidized glutathione + periplasmic disulfide isomerase/thiol-disulphide oxidase (reduced) (rxn08370)
- fused thiol:disulfide interchange protein (reduced) [inside] + periplasmic disulfide isomerase/thiol-disulphide oxidase (oxidized) [outside] <=> fused thiol:disulfide interchange protein (oxidized) [inside] + periplasmic disulfide isomerase/thiol-disulphide oxidase (reduced) [outside] (rxn09293)